Acyl phosphate
KEGG compound C02133
Also called: Fatty acyl phosphate

## Properties
- Formula: CH2O5PR

## Reactions
- Acyl phosphate + H2O <=> Carboxylate + Orthophosphate (R00539, EC 3.6.1.7)
- Acyl phosphate + D-Hexose <=> Carboxylate + D-Hexose phosphate (R03841, EC 2.7.1.61)
- Acyl phosphate + D-Glucose <=> Carboxylate + D-Glucose 6-phosphate (R08404, EC 2.7.1.61)
- Acyl phosphate + D-Mannose <=> Carboxylate + D-Mannose 6-phosphate (R08405, EC 2.7.1.61)
- Acyl phosphate + D-Fructose <=> Carboxylate + D-Fructose 6-phosphate (R08406, EC 2.7.1.61)
- Acyl phosphate + D-Fructose <=> Carboxylate + D-Fructose 1-phosphate (R08407, EC 2.7.1.61)
- Acyl-[acyl-carrier protein] + Orthophosphate <=> Acyl phosphate + Acyl-carrier protein (R12240, EC 2.3.1.274)
- Acyl phosphate + sn-Glycerol 3-phosphate <=> 1-Acyl-sn-glycerol 3-phosphate + Orthophosphate (R12241, EC 2.3.1.275)
- ATP + Fatty acid <=> ADP + Acyl phosphate (R12793, EC 2.7.2.18)

## Pathways
- Glycerolipid metabolism (map00561)
- Metabolic pathways (map01100)

## Comment
- Generic compound in reaction hierarchy

## Cross-references
- PubChem: 5212
